Relations of Homo sapiens 2',3'-cyclic UMP(1-) in HumanCyc, through Pathway Commons
Pathway Commons derived these pairs by rule from the database's reactions. Any PMIDs belong to those reactions, and may not test the pair.

2',3'-cyclic UMP(1-) is used to produce uridine 2'-phosphate(2-).